C1y-C2y:*-*:C1b+C1x+C1y-C1b+C1x+C2y; C1y-C2y:*-*:C1y+C5a+C7x-C2y+C5a+C7x
KEGG reaction class RC03508 (atom-type changes at the reaction centre, the different atoms and the matched atoms)

[Substrate-product pairs]
[(3S,4R)-4-Alkanoyl-5-oxooxolan-3-yl]methyl phosphate / (4-Alkanoyl-5-oxo-2,5-dihydrofuran-3-yl)methyl phosphate

[Reactions]
[(3S,4R)-4-Alkanoyl-5-oxooxolan-3-yl]methyl phosphate + NADP+ <=> (4-Alkanoyl-5-oxo-2,5-dihydrofuran-3-yl)methyl phosphate + NADPH + H+ (R11927)
